riboflavin biosynthetic process (GO:0009231), FMN biosynthetic process (GO:0009398), FAD biosynthetic process (GO:0006747)
Organism: Schizosaccharomyces pombe
Type: Gene Ontology causal activity model
something is not quite right around rib2 and rib7 see https://pathway.yeastgenome.org/YEAST/new-image?type=PATHWAY&object=YEAST-RIBOSYN-PWY&detail-level=2
Gene products: flx1, fmn1, nad1, rib1, rib2, rib3, rib4, rib5, rib7, urg1

Activities:
1. GTP cyclohydrolase II activity, enabled by rib1 [GO_REF:0000024]
   GTP => 2,5-diamino-4-hydroxy-6-(5-phosphonatoribosylamino)pyrimidine(2-) (located in cytosol) + formate (located in cytosol)
   occurs in: cytosol [PMID 16823372]
   part of: riboflavin biosynthetic process [GO_REF:0000033]
2. 3,4-dihydroxy-2-butanone-4-phosphate synthase activity, enabled by rib3 [GO_REF:0000033]
   D-ribulose 5-phosphate (located in cytosol) => (2S)-2-hydroxy-3-oxobutyl phosphate(2-) (located in cytosol) [GO_REF:0000033]
   occurs in: cytosol [GO_REF:0000033, PMID 16823372]
   part of: riboflavin biosynthetic process [GO_REF:0000033]
3. GTP cyclohydrolase II activity, enabled by urg1 [GO_REF:0000002]
   GTP => 2,5-diamino-4-hydroxy-6-(5-phosphonatoribosylamino)pyrimidine(2-) (located in cytosol) [GO_REF:0000002]
   occurs in: cytosol [PMID 16823372]
   part of: riboflavin biosynthetic process [GO_REF:0000002]
4. 5-amino-6-(5-phosphoribosylamino)uracil reductase activity, enabled by rib7 [GO_REF:0000024]
   2,5-diamino-4-hydroxy-6-(5-phosphonatoribosylamino)pyrimidine(2-) (located in cytosol) + 5-amino-6-(5-phosphoribitylamino)uracil(2-) (located in cytosol) => 5-amino-6-(D-ribitylamino)uracil (located in cytosol) [GO_REF:0000024, GO_REF:0000116]
   occurs in: cytosol [PMID 16823372]
   part of: riboflavin biosynthetic process [GO_REF:0000024]
5. diaminohydroxyphosphoribosylaminopyrimidine deaminase activity, enabled by rib2 [GO_REF:0000116]
   2,5-diamino-4-hydroxy-6-(5-phosphonatoribosylamino)pyrimidine(2-) (located in cytosol) => 5-amino-6-(5-phospho-D-ribosylamino)uracil(2-) (located in cytosol) [GO_REF:0000116]
   occurs in: cytosol [PMID 16823372]
   part of: riboflavin biosynthetic process [GO_REF:0000024]
6. phosphatase activity, enabled by protein
   5-amino-6-(5-phospho-D-ribosylamino)uracil(2-) (located in cytosol) => 5-amino-6-(D-ribitylamino)uracil (located in cytosol)
   occurs in: cytosol
   part of: riboflavin biosynthetic process
7. 6,7-dimethyl-8-ribityllumazine synthase activity, enabled by rib4 [GO_REF:0000033, PMID 11856310]
   (2S)-2-hydroxy-3-oxobutyl phosphate(2-) (located in cytosol) + 5-amino-6-(D-ribitylamino)uracil (located in cytosol) => 6,7-dimethyl-8-(1-D-ribityl)lumazine [GO_REF:0000033, PMID 11856310]
   part of: riboflavin biosynthetic process [GO_REF:0000033, PMID 11856310, PMID 14690539]
8. riboflavin synthase activity, enabled by rib5 [GO_REF:0000033]
   6,7-dimethyl-8-(1-D-ribityl)lumazine => riboflavin(1-)
   occurs in: cytosol [PMID 16823372]
   part of: riboflavin biosynthetic process [GO_REF:0000033]
9. riboflavin kinase activity, enabled by fmn1 [GO_REF:0000033, PMID 12595258]
   riboflavin(1-) => FMN(3-) [GO_REF:0000033, PMID 12595258]
   occurs in: cytosol [PMID 16823372]
   part of: FMN biosynthetic process [PMID 12595258]
10. FMN adenylyltransferase activity, enabled by nad1 [GO_REF:0000033]
   FMN(3-) => FAD (located in cytosol) [GO_REF:0000033]
   occurs in: cytosol [PMID 16823372]
   part of: FAD biosynthetic process [GO_REF:0000033]
11. FAD transmembrane transporter activity, enabled by flx1 [GO_REF:0000033]
   FAD (located in cytosol) => FAD (located in mitochondrion) [GO_REF:0000033]
   occurs in: mitochondrion [PMID 16823372]
   part of: mitochondrial FAD transmembrane transport [GO_REF:0000024]